# CDK8
Type: protein
Organism: Homo sapiens
Identifier: P49336
Protein name: Cyclin-dependent kinase 8

Targets:
- CDK8 is a component of CKM complex (complex). PMID 23563140
- CDK8 up-regulates the activity of SREBF1 by phosphorylation at Thr426. PMID 23562092
- CDK8 up-regulates the activity of STAT1 by phosphorylation at Ser727. PMID 29239838
- CDK8 up-regulates the activity of YAP1 by phosphorylation at Ser128, Thr119, Ser289, Ser367. PMID 29967145
- CDK8 down-regulates CCNH by phosphorylation at Ser304, Ser5. PMID 10993082
- CDK8 down-regulates CDKN1B by phosphorylation at Thr187. PMID 25818643
- CDK8 down-regulates E2F1 by phosphorylation at Ser375. PMID 22945643, PMID 18794899
- CDK8 down-regulates the activity of H3-3A by phosphorylation at Ser11. PMID 18418385
- CDK8 down-regulates the activity of H3-4 by phosphorylation at Ser11. PMID 18418385
- CDK8 down-regulates the activity of H3C1 by phosphorylation at Ser11. PMID 18418385
- CDK8 destabilizes MED13 by phosphorylation. PMID 29212878
- CDK8 down-regulates NOTCH (protein family) by phosphorylation. PMID 15546612
- CDK8 down-regulates NOTCH1 by phosphorylation. PMID 15546612
- CDK8 destabilizes NOTCH1 by phosphorylation at Ser2516, Thr2511, Ser2513. PMID 25344755
- CDK8 down-regulates SMAD1 by phosphorylation at Ser187, Ser195, Ser214. PMID 19914161, PMID 19914168
- CDK8 destabilizes SMAD1 by phosphorylation at Ser206. PMID 19914161
- CDK8 down-regulates SMAD3 by phosphorylation at Ser213. PMID 19914161, PMID 19914168
- CDK8 down-regulates the activity of SMAD3 by phosphorylation at Ser208, Thr179. PMID 19914161
- CDK8 increases the expression of HES1 by transcriptional regulation (indirect). PMID 15546612